Organism: Aspergillus fumigatus Af293
Core enzymes: NR-PKS

Genes, in cluster order
- encA (AFUA_4G00210; EAL84397.1): polyketide synthase EncA
- encB (AFUA_4G00220; EAL84396.1): metallo-beta-lactamase-like thioesterase EncB
- encC (AFUA_4G00225; EBA27176.1): anthrone oxygenase EncC
- encD (AFUA_4G00230; EAL84395.2): 2OG-Fe(II)-dependent dioxygenase EncD

References: PMID 22492455, doi:10.1128/AEM.07710-11

The cluster makes endocrocin (FunBGCs FBGC00240).